Olfr1420 (MGI:MGI:3031254)
GO-CAM causal activity model. Organism: Mus musculus.

Annotated activities:
- Or10v1 acts causally upstream of or within G protein-coupled receptor signaling pathway [PMID 14611657]
- Or10v1 acts causally upstream of or within sensory perception of smell [PMID 14611657]
- Or10v1 has olfactory receptor activity [PMID 14611657]
Other statements:
- Or10v1 (located in membrane) [PMID 14611657]